deoxyribonuclease IV
KEGG ortholog K01151
Symbol: nfo
EC: 3.1.21.2

[Pathways]
Base excision repair (map03410)

[Functional classification]
KEGG Orthology (KO) > Brite Hierarchies > Protein families: genetic information processing > DNA repair and recombination proteins
Enzymes > 3. Hydrolases > 3.1  Acting on ester bonds > 3.1.21  Endodeoxyribonucleases producing 5'-phosphomonoesters > 3.1.21.2  deoxyribonuclease IV
DNA repair and recombination proteins > Prokaryotic type > SSBR (single strand breaks repair) > BER (base exicision repair) > AP endonucleases

[Genes in model organisms]
Escherichia coli K-12 MG1655: nfo
Bacillus subtilis subsp. subtilis 168: yqfS
Mycobacterium tuberculosis H37Rv: end

[Cross-references]
COG: COG0648
GO: 0008833

[References]
Motta ES et al. Endonuclease IV is the main base excision repair enzyme involved in DNA damage induced by UVA radiation and stannous chloride. J Biomed Biotechnol 2010:376218 (2010) doi:10.1155/2010/376218
Saporito SM and Cunningham RP. Nucleotide sequence of the nfo gene of Escherichia coli K-12. J Bacteriol 170:5141-5 (1988) PMID:2460435
